Reaction: N-acetyl-alpha-D-glucosamine 1-phosphate (MNXM1105798) [side 1] = N-acetyl-alpha-D-glucosamine 1-phosphate (MNXM1105798) [side 2]
Mass and charge balanced. Transport between compartments.
Compounds:
- N-acetyl-alpha-D-glucosamine 1-phosphate (MNXM1105798; chebi:57776), C8H14NO9P, charge -2, SMILES CC(=O)N[C@H]1[C@@H](OP(=O)([O-])[O-])O[C@H](CO)[C@@H](O)[C@@H]1O

The same reaction in each source database:
- BiGG: N-Acetyl-D-glucosamine 1-phosphate [cytosol] = N-Acetyl-D-glucosamine 1-phosphate [extracellular]
- BiGG: N-Acetyl-D-glucosamine 1-phosphate [periplasm] = N-Acetyl-D-glucosamine 1-phosphate [extracellular]
- BiGG: N-Acetyl-D-glucosamine 1-phosphate [model boundary] = N-Acetyl-D-glucosamine 1-phosphate [extracellular]
- ModelSEED: N-Acetyl-alpha-D-glucosamine 1-phosphate [outside] = N-Acetyl-alpha-D-glucosamine 1-phosphate [inside]
- ModelSEED: N-Acetyl-alpha-D-glucosamine 1-phosphate [inside] = N-Acetyl-alpha-D-glucosamine 1-phosphate [outside]

Names: N-Acetyl-D-glucosamine 1-phosphate transport (transport mechanism unknown - evidence from biolog data); N-acetyl-D-glucosamine 1-phosphate transport via diffusion (extracellular to periplasm); N-Acetyl-D-glucosamine 1-phosphate exchange; RXN0-1683.ce.maizeexp.N-ACETYL-D-GLUCOSAMINE-1-P_N-ACETYL-D-GLUCOSAMINE-1-P; TRANS-RXNBWI-115506.cd.maizeexp.N-ACETYL-D-GLUCOSAMINE-1-P_N-ACETYL-D-GLUCOSAMINE-1-P

Source identifiers: BiGG ACGAM1P_Et, BiGG ACGAM1Ptex, BiGG EX_acgam1p_e, ModelSEED rxn28591, ModelSEED rxn32873
MetaNetX MNXR192387
